YOR342C (SGD:S000005869)
Organism: Saccharomyces cerevisiae S288C
Type: Gene Ontology causal activity model

Annotated activities:
- YOR342C has no recorded molecular function [no data found: GO_REF:0000015]
- YOR342C has no recorded biological process [no data found: GO_REF:0000015]
Other statements:
- YOR342C (located in cytoplasm) [high throughput direct assay: PMID 14562095]
- YOR342C (located in nucleus) [high throughput direct assay: PMID 22842922]